N-(2(R)-2-(hydroxamidocarbonylmethyl)-4-methylpentanoyl)-L-tryptophan methylamide
Mus musculus, Comparative Toxicogenomics Database, MeSH C078131

N-(2(R)-2-(hydroxamidocarbonylmethyl)-4-methylpentanoyl)-L-tryptophan methylamide results in increased expression of protein:
- Fasl (PMID 12721755)

N-(2(R)-2-(hydroxamidocarbonylmethyl)-4-methylpentanoyl)-L-tryptophan methylamide results in decreased cleavage of protein:
- Il5ra (PMID 12444155)

Interactions in context:
- N-(2(R)-2-(hydroxamidocarbonylmethyl)-4-methylpentanoyl)-L-tryptophan methylamide results in decreased metabolism of and results in decreased secretion of APP protein (PMID 23047022)
- N-(2(R)-2-(hydroxamidocarbonylmethyl)-4-methylpentanoyl)-L-tryptophan methylamide inhibits the reaction [Asbestos, Serpentine results in increased activity of EGFR protein] (PMID 16571779)
- N-(2(R)-2-(hydroxamidocarbonylmethyl)-4-methylpentanoyl)-L-tryptophan methylamide inhibits the reaction [Fluoxetine results in increased phosphorylation of EGFR protein] (PMID 18758753)
- N-(2(R)-2-(hydroxamidocarbonylmethyl)-4-methylpentanoyl)-L-tryptophan methylamide inhibits the reaction [Sodium Chloride results in increased phosphorylation of EGFR protein] (PMID 21568938)
- N-(2(R)-2-(hydroxamidocarbonylmethyl)-4-methylpentanoyl)-L-tryptophan methylamide inhibits the reaction [[Fluoxetine results in increased activity of HTR2B protein] which results in increased phosphorylation of MAPK1 protein] (PMID 18758753)
- N-(2(R)-2-(hydroxamidocarbonylmethyl)-4-methylpentanoyl)-L-tryptophan methylamide inhibits the reaction [[Fluoxetine results in increased activity of HTR2B protein] which results in increased phosphorylation of MAPK3 protein] (PMID 18758753)
- N-(2(R)-2-(hydroxamidocarbonylmethyl)-4-methylpentanoyl)-L-tryptophan methylamide inhibits the reaction [TNF protein results in increased expression of ITGAV mRNA] (PMID 15841081)
- N-(2(R)-2-(hydroxamidocarbonylmethyl)-4-methylpentanoyl)-L-tryptophan methylamide inhibits the reaction [Asbestos, Serpentine results in increased phosphorylation of MAPK1 protein] (PMID 16571779)
- N-(2(R)-2-(hydroxamidocarbonylmethyl)-4-methylpentanoyl)-L-tryptophan methylamide inhibits the reaction [Homocysteine results in increased phosphorylation of MAPK1 protein] (PMID 19850060)
- N-(2(R)-2-(hydroxamidocarbonylmethyl)-4-methylpentanoyl)-L-tryptophan methylamide inhibits the reaction [[Tetradecanoylphorbol Acetate co-treated with Capsaicin] results in increased phosphorylation of MAPK1 protein] (PMID 20660715)
- N-(2(R)-2-(hydroxamidocarbonylmethyl)-4-methylpentanoyl)-L-tryptophan methylamide inhibits the reaction [TNF protein results in increased phosphorylation of MAPK1 protein] (PMID 15841081)
- N-(2(R)-2-(hydroxamidocarbonylmethyl)-4-methylpentanoyl)-L-tryptophan methylamide inhibits the reaction [Asbestos, Serpentine results in increased phosphorylation of MAPK3 protein] (PMID 16571779)
- N-(2(R)-2-(hydroxamidocarbonylmethyl)-4-methylpentanoyl)-L-tryptophan methylamide inhibits the reaction [Homocysteine results in increased phosphorylation of MAPK3 protein] (PMID 19850060)
- N-(2(R)-2-(hydroxamidocarbonylmethyl)-4-methylpentanoyl)-L-tryptophan methylamide inhibits the reaction [[Tetradecanoylphorbol Acetate co-treated with Capsaicin] results in increased phosphorylation of MAPK3 protein] (PMID 20660715)
- N-(2(R)-2-(hydroxamidocarbonylmethyl)-4-methylpentanoyl)-L-tryptophan methylamide inhibits the reaction [TNF protein results in increased phosphorylation of MAPK3 protein] (PMID 15841081)
- N-(2(R)-2-(hydroxamidocarbonylmethyl)-4-methylpentanoyl)-L-tryptophan methylamide inhibits the reaction [Cyclosporine results in increased cleavage of PARP1 protein] (PMID 22155090)
- N-(2(R)-2-(hydroxamidocarbonylmethyl)-4-methylpentanoyl)-L-tryptophan methylamide inhibits the reaction [Fluoxetine results in increased expression of PLA2G4A mRNA] (PMID 19662385)
- N-(2(R)-2-(hydroxamidocarbonylmethyl)-4-methylpentanoyl)-L-tryptophan methylamide inhibits the reaction [Fluoxetine results in increased expression of PLA2G4A protein] (PMID 19662385)
- N-(2(R)-2-(hydroxamidocarbonylmethyl)-4-methylpentanoyl)-L-tryptophan methylamide inhibits the reaction [Zinc results in increased expression of PLAT mRNA] (PMID 21615740)
- N-(2(R)-2-(hydroxamidocarbonylmethyl)-4-methylpentanoyl)-L-tryptophan methylamide inhibits the reaction [Zinc results in increased expression of PLAT protein] (PMID 21615740)
- N-(2(R)-2-(hydroxamidocarbonylmethyl)-4-methylpentanoyl)-L-tryptophan methylamide inhibits the reaction [Zinc results in increased expression of PLG mRNA] (PMID 21615740)
- N-(2(R)-2-(hydroxamidocarbonylmethyl)-4-methylpentanoyl)-L-tryptophan methylamide inhibits the reaction [Zinc results in increased expression of PLG protein] (PMID 21615740)
- N-(2(R)-2-(hydroxamidocarbonylmethyl)-4-methylpentanoyl)-L-tryptophan methylamide results in decreased degradation of and results in increased expression of and results in increased secretion of TAC1 protein (PMID 23894327)
- N-(2(R)-2-(hydroxamidocarbonylmethyl)-4-methylpentanoyl)-L-tryptophan methylamide inhibits the reaction [Cyclosporine results in decreased expression of TJP1 protein] (PMID 22155090)

Effects on cell and tissue processes:
- N-(2(R)-2-(hydroxamidocarbonylmethyl)-4-methylpentanoyl)-L-tryptophan methylamide results in increased apoptotic process, in Mammary Glands, Human, Cell Line, Tumor (PMID 12721755)
